Kinetic measurements of one enzymatic reaction
Mus musculus: glycerophosphoinositol inositolphosphodiesterase (EC 3.1.4.43), Gdpd2 (Q9ESM6). Source: The developmentally regulated osteoblast phosphodiesterase GDE3 is glycerophosphoinositol-specific and modulates cell growth (PMID 19596859).
  - forward direction; cofactor Ca2+; rate law Michaelis-Menten; recombinant; pH 7.5, 37 °C; Vmax 3.167e-08 mol s^-1 g^-1, Km(sn-Glycero-3-phospho-1-inositol) 0.0972 M, concentration(unknown compound) 0.2 mg/ml, concentration(Ca2+) 0.005 M

Reaction: H2O + sn-Glycero-3-phospho-1-inositol <-> Glycerol + 1D-myo-Inositol 1-phosphate (SABIO-RK)
KEGG Reaction: R03331
MetaNetX Reaction: MNXR108099
Rhea Reaction: 14036 14035 14034 14033
MetaCyc Reaction: 3.1.4.43-RXN